Proposed role of the classical system A transporters in the serine shuttle
D-Serine Signaling and NMDAR-Mediated Synaptic Plasticity Are Regulated by System A-Type of Glutamine/D-Serine Dual Transporters. Oded Bodner, et al. J Neurosci. 2020 Aug 19;40(34):6489-6502. PMC7486657, F9

Proposed role of the classical system A transporters in the serine shuttle. The synaptic turnover of D-serine depends on the serine shuttle. The SR substrate L-serine is synthesized from glucose through the Phgdh pathway in astrocytes (; ). L-Serine is subsequently exported from astrocytes by the Slc1a4 transporter and is required for the D-serine synthesis by the neuronal SR (). Release of the neuronal D-serine by Slc7a10 or other pathways activate synaptic NMDARs (, ; ). The system A transporters (Slc38a1 and Slc38a2) mediate D-serine reuptake along with the transport of glutamine (via the glutamine–glutamate cycle) into different types of neurons. L-Serine is also a substrate of system A. This working model predicts that higher export of glutamine from astrocytes through system N transporters will affect D-serine reuptake mechanisms and NMDAR activation. Templates for the figure were adapted from Servier Medical Art (https://smart.servier.com).

Candidate Homo sapiens genes, from OCR of the figure and alias matching: GRIN1, GRIN2A, GRIN2D, GRIN2B, GRIN2C, GRIN3A, GRIN3B, SLC7A10, SLC1A4
